# The Artificial Proton-coupled Electron Transfer (AP-ET) Family (TC 1.D.332)

Transporter Classification Database family. Class 1: Channels/Pores; subclass 1.D: Non-Ribosomally Synthesized Channels.

The Artificial Proton-coupled Electron Transfer (AP-ET) Family The artificial photosynthetic constructs described by Mora et al. 2018 consist primarily of covalently linked synthetic chromophores, electron donors and acceptors, and proton donors and acceptors that carry out light absorption, electron transfer, and proton-coupled electron transfer (PCET) processes characteristic of photosynthetic cells. PCET is the movement of an electron from one site to another accompanied by proton transfer. PCET and the transport of protons over tens of angstroms are important in all living cells because they are a fundamental link between redox processes and the establishment of transmembrane gradients of proton electrochemical potential, the PMF, which is the unifying concept in bioenergetics. A benzimidazole phenol (BIP) system was used as a platform for the study of PCET because with appropriate substitutions, it is possible to design assemblies in which one or multiple proton transfers can accompany oxidation of the phenol. In BIP, oxidation of the phenol increases its acidity by more than ten pKa units; thus, electrochemical oxidation of the phenol is associated with a proton transfer to the imidazole. This is an example of a PCET process involving transfer of one electron and one proton, known as electron-proton transfer (EPT). When the benzimidazole moiety of BIP is substituted at the 4-position with good proton acceptor groups such as aliphatic amines, experimental and theoretical results indicate that two proton transfers occur upon one-electron oxidation of the phenol. This phenomenon is described as a one-electron-two-proton transfer (E2PT) process and results in translocation of protons over ∼7 Å via a Grotthuss-type mechanism, where the protons traverse a network of internally H-bonded sites. In the case of the E2TP process involving BIP analogues with amino group substituents, the thermodynamic price paid in redox potential to move a proton to the final proton acceptor is ∼300 mV. In this example, the decrease in redox potential limits the oxidizing power of the resulting phenoxyl radical. Thus, unlike the biological counterpart, the artificial construct is thermodynamically incapable of effectively advancing the redox state of a water oxidation catalyst. The design of systems where multiple proton transfer events are coupled to an oxidation reaction while a relatively high redox potential is maintained remains an outstanding challenge. The ability to control proton transfer and activity at defined distances and times is key to achieving proton management in the vicinity of catalysts operating at low overpotential in myriad biochemically important processes. Artificial photosynthetic constructs with well-defined structures, such as this one, can provide the means for discovering design principles upon which efficient redox catalysts for electrolysis and fuel cells can be based (Mora et al. 2018).